Automatic matches of the figure's words to Homo sapiens gene names (unchecked): SMAD4, SMAD5, SMAD1

Caption: Rescuing the BMPRII signaling pathway in pulmonary arterial hypertension. Modulation of BMPRII signaling is considered a promising therapeutic approach for PAH. This could be achieved by different methods aiming to increase the amounts of BMPRII present in the cell or to trigger BMP signaling. These approaches include exogenous BMPRII delivery, inhibition of miRNAs negatively regulating BMPRII stability and translation, inhibition of lysosomal degradation, and delivery of exogenous BMP ligands or BMP coactivators among others
Paper: BMP type II receptor as a therapeutic target in pulmonary arterial hypertension. Mar Orriols, et al. Cell Mol Life Sci. 2017;74(16):2979-2995. PMC5501910, F3
Pathway figure: Rescuing the BMPRII signaling pathway in pulmonary arterial hypertension
